(3S)-hydroxyoctanoyl-CoA = (2E)-octenoyl-CoA + H2O
Rhea reaction RHEA:31199

Left side:
- (3S)-hydroxyoctanoyl-CoA [(S)-3-hydroxyoctanoyl-CoA(4−)]: CHEBI:62617; formula C29H46N7O18P3S, charge -4; SMILES CCCCC[C@H](O)CC(=O)SCCNC(=O)CCNC(=O)[C@H](O)C(C)(C)COP(=O)([O-])OP(=O)([O-])OC[C@H]1O[C@@H](n2cnc3c(N)ncnc32)[C@H](O)[C@@H]1OP(=O)([O-])[O-]
Right side:
- (2E)-octenoyl-CoA [trans-oct-2-enoyl-CoA(4−)]: CHEBI:62242; formula C29H44N7O17P3S, charge -4; SMILES CCCCC/C=C/C(=O)SCCNC(=O)CCNC(=O)[C@H](O)C(C)(C)COP(=O)([O-])OP(=O)([O-])OC[C@H]1O[C@@H](n2cnc3c(N)ncnc32)[C@H](O)[C@@H]1OP(=O)([O-])[O-]
- H2O [water]: CHEBI:15377; formula H2O, charge 0; SMILES O
Reaction SMILES (left to right): CCCCC[C@H](O)CC(=O)SCCNC(=O)CCNC(=O)[C@H](O)C(C)(C)COP(=O)([O-])OP(=O)([O-])OC[C@H]1O[C@@H](N2C=NC3=C2N=CN=C3N)[C@H](O)[C@@H]1OP(=O)([O-])[O-]>>CCCCC/C=C/C(=O)SCCNC(=O)CCNC(=O)[C@H](O)C(C)(C)COP(=O)([O-])OP(=O)([O-])OC[C@H]1O[C@@H](N2C=NC3=C2N=CN=C3N)[C@H](O)[C@@H]1OP(=O)([O-])[O-].[H]O[H]
Status: approved, chemically balanced.
Gene Ontology function: GO:0018812 3-hydroxyacyl-CoA dehydratase activity
Cross-references: Reactome R-HSA-77333.4; KEGG R04746; EcoCyc RXN-20678; MetaCyc RXN-20678
Specific form of: (2E)-octenoyl-CoA + H2O = 3-hydroxyoctanoyl-CoA (RHEA:46348); a medium-chain (3S)-3-hydroxyacyl-CoA = a medium-chain (2E)-enoyl-CoA + H2O (RHEA:71647)

Enzymes curated in Swiss-Prot (6 proteins, 5 organisms):
- Arabidopsis thaliana (Mouse-ear cress): MFP2, Peroxisomal fatty acid beta-oxidation multifunctional protein MFP2 (Q9ZPI5; physiological direction right-to-left; experimental; PMID:20463021); AIM1, Peroxisomal fatty acid beta-oxidation multifunctional protein AIM1 (Q9ZPI6; physiological direction right-to-left; experimental; PMID:20463021)
- Homo sapiens (Human): HADHA, Trifunctional enzyme subunit alpha, mitochondrial (P40939; physiological direction right-to-left; experimental; PMID:1550553, PMID:8163672, PMID:8135828)
- Mus musculus (Mouse): Hadha, Trifunctional enzyme subunit alpha, mitochondrial (Q8BMS1; physiological direction right-to-left; by similarity)
- Rattus norvegicus (Rat): Hadha, Trifunctional enzyme subunit alpha, mitochondrial (Q64428; physiological direction right-to-left; by similarity)
- Sus scrofa (Pig): HADHA, Trifunctional enzyme subunit alpha, mitochondrial (Q29554; physiological direction right-to-left; by similarity)

Literature: PMID:8163672, PMID:1550553, PMID:33826843, PMID:20463021
